Ligand: LDN-214117
Type: synthetic organic

Targets:
activin A receptor type 1 [ACVR1] (inhibitor, inhibition; pIC50 7.6; human; PMID 25101911)
activin A receptor type IL [ACVRL1] (inhibitor, inhibition; pIC50 7.6; human; PMID 25101911)
bone morphogenetic protein receptor type IA [BMPR1A] (inhibitor, inhibition; pIC50 5.9; human; PMID 25101911)
transforming growth factor beta receptor 1 [TGFBR1] (inhibitor, inhibition; pIC50 5.5; human; PMID 25101911)